RHEA:78315: ADP + ATP = adenosine 5'-tetraphosphate + AMP

Left side:
- ADP [ADP(3−)]: CHEBI:456216; formula C10H12N5O10P2, charge -3; SMILES Nc1ncnc2c1ncn2[C@@H]1O[C@H](COP(=O)([O-])OP(=O)([O-])[O-])[C@@H](O)[C@H]1O
- ATP [ATP(4−)]: CHEBI:30616; formula C10H12N5O13P3, charge -4; SMILES Nc1ncnc2c1ncn2[C@@H]1O[C@H](COP(=O)([O-])OP(=O)([O-])OP(=O)([O-])[O-])[C@@H](O)[C@H]1O
Right side:
- adenosine 5'-tetraphosphate [adenosine 5'-tetraphosphate(5−)]: CHEBI:58450; formula C10H12N5O16P4, charge -5; SMILES Nc1ncnc2c1ncn2[C@@H]1O[C@H](COP(=O)([O-])OP(=O)([O-])OP(=O)([O-])OP(=O)([O-])[O-])[C@@H](O)[C@H]1O
- AMP [adenosine 5'-monophosphate(2−)]: CHEBI:456215; formula C10H12N5O7P, charge -2; SMILES Nc1ncnc2c1ncn2[C@@H]1O[C@H](COP(=O)([O-])[O-])[C@@H](O)[C@H]1O
Reaction SMILES (left to right): NC1=NC=NC2=C1N=CN2[C@@H]1O[C@H](COP(=O)([O-])OP(=O)([O-])[O-])[C@@H](O)[C@H]1O.NC1=NC=NC2=C1N=CN2[C@@H]1O[C@H](COP(=O)([O-])OP(=O)([O-])OP(=O)([O-])[O-])[C@@H](O)[C@H]1O>>NC1=NC=NC2=C1N=CN2[C@@H]1O[C@H](COP(=O)([O-])OP(=O)([O-])OP(=O)([O-])OP(=O)([O-])[O-])[C@@H](O)[C@H]1O.NC1=NC=NC2=C1N=CN2[C@@H]1O[C@H](COP(=O)([O-])[O-])[C@@H](O)[C@H]1O
Status: approved, chemically balanced.

Literature: PMID:3002476
